Organism: Homo sapiens
Source: UniProt family, family

Members (5):
PLIN1, PLIN2, PLIN3, PLIN4, PLIN5

Category: Perilipin